Synaptobrevin
Organism: Homo sapiens
Source: UniProt family, family

Members (11):
1. SEC22A, SEC22B, SEC22C, VAMP1, VAMP2, VAMP3, VAMP4, VAMP5, VAMP7, VAMP8, YKT6